Ligand: Oxt
Organism: Mus musculus
Protein name: Oxytocin-neurophysin 1

Receptors in cell-cell communication lists:
1. Oxtr (Oxytocin receptor): listed by Baccin 2020, Cain 2020, CellChatDB v2, CellTalkDB, ConnectomeDB2025, LIANA mouse consensus, NicheNet v1, OmniPath ligrecextra, Skelly 2018, Yuzwa 2016; OXT signalling; secreted signaling; KEGG: mmu04080; inferred from the human pair; stimulation; secreted ligand; curators' verdict: not expressed; PMID 29312146, 10519430, 10698266, 12660315, 1313946, 7475979, 7774575, 35851571, 8955347, 16158071, 30737392, 35241813
2. Avpr2 (Vasopressin V2 receptor): listed by Baccin 2020, Cain 2020, CellTalkDB, ConnectomeDB2025, LIANA mouse consensus, NicheNet v1, OmniPath ligrecextra, Skelly 2018; inferred from the human pair; stimulation; secreted ligand; curators' verdict: not expressed; PMID 10026828, 9884074, 9322919, 7774575, 9459574, 12660315, 9264324, 30737392
3. Avpr1a (Vasopressin V1a receptor): listed by Baccin 2020, Cain 2020, ConnectomeDB2025, LIANA mouse consensus, NicheNet v1, OmniPath ligrecextra, Skelly 2018; inferred from the human pair; stimulation; secreted ligand; curators' verdict: not expressed; PMID 31664130, 9322919, 9884074, 10519430, 12660315, 9264324, 9459574, 8106369, 9334232, 30737392
4. Avpr1b (Vasopressin V1b receptor): listed by Baccin 2020, Cain 2020, ConnectomeDB2025, LIANA mouse consensus, NicheNet v1, OmniPath ligrecextra, Skelly 2018; inferred from the human pair; stimulation; secreted ligand; curators' verdict: not expressed; PMID 17283236, 9322919, 9884074, 16158071, 9459574, 9264324, 30737392
5. Adra1a (Alpha-1A adrenergic receptor): listed by NicheNet v1; predicted
6. Adra1b (Alpha-1B adrenergic receptor): listed by NicheNet v1; predicted
7. Adra1d (Alpha-1D adrenergic receptor): listed by NicheNet v1; predicted
8. Agtr1a (Type-1 angiotensin II receptor A): listed by NicheNet v1; predicted
9. Bdkrb1 (B1 bradykinin receptor): listed by NicheNet v1; predicted
10. Bdkrb2 (B2 bradykinin receptor): listed by NicheNet v1; predicted
11. Casr (Extracellular calcium-sensing receptor): listed by NicheNet v1; predicted
12. Cckar (Cholecystokinin receptor type A): listed by NicheNet v1; predicted
13. Cckbr (Gastrin/cholecystokinin type B receptor): listed by NicheNet v1; predicted
14. Chrm1 (Muscarinic acetylcholine receptor M1): listed by NicheNet v1; predicted
15. Chrm3 (Muscarinic acetylcholine receptor M3): listed by NicheNet v1; predicted
16. Chrm5 (Muscarinic acetylcholine receptor M5): listed by NicheNet v1; predicted
17. Cysltr1 (Cysteinyl leukotriene receptor 1): listed by NicheNet v1; predicted
18. Cysltr2 (Cysteinyl leukotriene receptor 2): listed by NicheNet v1; predicted
19. Ednra (Endothelin-1 receptor): listed by NicheNet v1; predicted
20. Ednrb (Endothelin receptor type B): listed by NicheNet v1; predicted
21. Esr2 (Estrogen receptor beta): listed by NicheNet v1; predicted
22. F2r (Proteinase-activated receptor 1): listed by NicheNet v1; predicted
23. F2rl1 (Proteinase-activated receptor 2): listed by NicheNet v1; predicted
24. F2rl2 (Proteinase-activated receptor 3): listed by NicheNet v1; predicted
25. F2rl3 (Proteinase-activated receptor 4): listed by NicheNet v1; predicted
26. Ffar1 (Free fatty acid receptor 1): listed by NicheNet v1; predicted
27. Ffar2 (Free fatty acid receptor 2): listed by NicheNet v1; predicted
28. Ffar3 (Free fatty acid receptor 3): listed by NicheNet v1; predicted
29. Fpr2 (Formyl peptide receptor 2): listed by NicheNet v1; predicted
30. Gcgr (Glucagon receptor): listed by NicheNet v1; predicted
31. Ghsr (Growth hormone secretagogue receptor type 1): listed by NicheNet v1; predicted
32. Gnrhr (Gonadotropin-releasing hormone receptor): listed by NicheNet v1; predicted
33. Gpr132 (Probable G protein-coupled receptor 132): listed by NicheNet v1; predicted
34. Gpr17 (Uracil nucleotide/cysteinyl leukotriene receptor): listed by NicheNet v1; predicted
35. Gpr4 (G protein-coupled receptor 4): listed by NicheNet v1; predicted
36. Gpr65 (G protein-coupled receptor 65): listed by NicheNet v1; predicted
37. Gpr68 (G protein-coupled receptor 68): listed by NicheNet v1; predicted
38. Gprc6a (G protein-coupled receptor family C group 6 member A): listed by NicheNet v1; predicted
39. Grm1 (Metabotropic glutamate receptor 1): listed by NicheNet v1; predicted
40. Grm5 (Metabotropic glutamate receptor 5): listed by NicheNet v1; predicted
41. Grpr (Gastrin-releasing peptide receptor): listed by NicheNet v1; predicted
42. Hcrtr1 (Orexin/Hypocretin receptor type 1): listed by NicheNet v1; predicted
43. Hcrtr2 (Orexin receptor type 2): listed by NicheNet v1; predicted
44. Hrh1 (Histamine H1 receptor): listed by NicheNet v1; predicted
45. Htr2a (5-hydroxytryptamine receptor 2A): listed by NicheNet v1; predicted
46. Htr2b (5-hydroxytryptamine receptor 2B): listed by NicheNet v1; predicted
47. Htr2c (5-hydroxytryptamine receptor 2C): listed by NicheNet v1; predicted
48. Kiss1r (KiSS-1 receptor): listed by NicheNet v1; predicted
49. Lpar1 (Lysophosphatidic acid receptor 1): listed by NicheNet v1; predicted
50. Lpar2 (Lysophosphatidic acid receptor 2): listed by NicheNet v1; predicted
51. Lpar3 (Lysophosphatidic acid receptor 3): listed by NicheNet v1; predicted
52. Lpar4 (Lysophosphatidic acid receptor 4): listed by NicheNet v1; predicted
53. Lpar5 (Lysophosphatidic acid receptor 5): listed by NicheNet v1; predicted
54. Lpar6 (Lysophosphatidic acid receptor 6): listed by NicheNet v1; predicted
55. Ltb4r1: listed by NicheNet v1; predicted
56. Ltb4r2 (Leukotriene B4 receptor 2): listed by NicheNet v1; predicted
57. Mchr1 (Melanin-concentrating hormone receptor 1): listed by NicheNet v1; predicted
58. Nmbr (Neuromedin-B receptor): listed by NicheNet v1; predicted
59. Nmur1 (Neuromedin-U receptor 1): listed by NicheNet v1; predicted
60. Nmur2 (Neuromedin-U receptor 2): listed by NicheNet v1; predicted
61. Npffr1: listed by NicheNet v1; predicted
62. Npffr2 (Neuropeptide FF receptor 2): listed by NicheNet v1; predicted
63. Npsr1 (Neuropeptide S receptor): listed by NicheNet v1; predicted
64. Ntsr1 (Neurotensin receptor type 1): listed by NicheNet v1; predicted
65. Ntsr2 (Neurotensin receptor type 2): listed by NicheNet v1; predicted
66. Opn4 (Melanopsin): listed by NicheNet v1; predicted
67. P2ry1 (P2Y purinoceptor 1): listed by NicheNet v1; predicted
68. P2ry10 (Putative P2Y purinoceptor 10): listed by NicheNet v1; predicted
69. P2ry2 (P2Y purinoceptor 2): listed by NicheNet v1; predicted
70. P2ry6 (P2Y purinoceptor 6): listed by NicheNet v1; predicted
71. Prokr1 (Prokineticin receptor 1): listed by NicheNet v1; predicted
72. Prokr2 (Prokineticin receptor 2): listed by NicheNet v1; predicted
73. Ptafr (Platelet-activating factor receptor): listed by NicheNet v1; predicted
74. Ptger1 (Prostaglandin E2 receptor EP1 subtype): listed by NicheNet v1; predicted
75. Ptgfr (Prostaglandin F2-alpha receptor): listed by NicheNet v1; predicted
76. Qrfpr (Pyroglutamylated RF-amide peptide receptor): listed by NicheNet v1; predicted
77. Tacr1 (Substance-P receptor): listed by NicheNet v1; predicted
78. Tacr2 (Substance-K receptor): listed by NicheNet v1; predicted
79. Tacr3 (Neuromedin-K receptor): listed by NicheNet v1; predicted
80. Tbxa2r (Thromboxane A2 receptor): listed by NicheNet v1; predicted
81. Trhr (Thyrotropin-releasing hormone receptor): listed by NicheNet v1; predicted
82. Uts2r (Urotensin-2 receptor): listed by NicheNet v1; predicted
83. Xcr1 (Chemokine XC receptor 1): listed by NicheNet v1; predicted